RHEA:88463: N-(decanoyl)-L-tyrosine + O2 = (2E)-N-(decanoyl)-2-dehydrotyrosine + H2O2

Participants:
- N-(decanoyl)-L-tyrosine [N-(decanoyl)-L-tyrosine(1-)]: CHEBI:747638; formula C19H28NO4, charge -1
- O2 [dioxygen]: CHEBI:15379; formula O2, charge 0; SMILES O=O
- (2E)-N-(decanoyl)-2-dehydrotyrosine [(2E)-N-(decanoyl)-2-dehydrotyrosine(1-)]: CHEBI:747709; formula C19H26NO4, charge -1
- H2O2 [hydrogen peroxide]: CHEBI:16240; formula H2O2, charge 0; SMILES OO
Status: approved, chemically balanced.
Cross-references: MetaCyc RXN-25840
Specific form of: an N-(fatty acyl)-L-tyrosine + O2 = a (2E)-N-acyl-2-dehydrotyrosine + H2O2 (RHEA:88247)

Literature: PMID:37328106, PMID:34099916
